Calcium signaling pathway (SABIO-RK pathway)

1. NADP+ + Nicotinate <-> Nicotinamide + Nicotinic acid adenine dinucleotide phosphate
   NAD+ nucleosidase (EC 3.2.2.5): Homo sapiens CD38 (P28907)
2. Nicotinamide guanine dinucleotide <-> Nicotinamide + Cyclic GDP-ribose
   NAD+ nucleosidase (EC 3.2.2.5): Homo sapiens CD38 (P28907); Rattus norvegicus
3. H2O + Cyclic ADP-ribose <-> ADPribose
   NAD+ nucleosidase (EC 3.2.2.5): Homo sapiens CD38 (P28907)
4. NAD+ + H2O <-> Nicotinamide + ADPribose
   NAD+ nucleosidase (EC 3.2.2.5): Bacillus subtilis; Bos taurus; Homo sapiens CD38 (P28907); Mus musculus Art2a (P17981); Neurospora crassa; Rattus norvegicus; Sphingobacterium faecium cap12 (A0A2T5Y4G4); Streptococcus equisimilis nga (Q5R2E3); Streptococcus pyogenes nga (Q5R2E0)
   NAD(P)+ nucleosidase (EC 3.2.2.6): Oryctolagus cuniculus
   Pentosyltransferases (EC 2.4.2): Homo sapiens PARP9 (Q8IXQ6), DTX3L (Q8TDB6); Pseudomonas aeruginosa eta (P11439)
   protein acetyllysine N-acetyltransferase (EC 2.3.1.286): Plasmodium falciparum Sir2A (Q8IE47)
   activators (+): c-di-GMP
   inhibitors (-): 3-Acetylpyridine-adenine dinucleotide; ADPribose; Deamino-NAD+; Nicotinylhydroxamic acid-DPN+; beta-D-Glucosylpoly(ribitol phosphate); thio-NAD+
   cofactors: 1,4-Dithiothreitol
5. ATP + H2O + Ca2+ <-> ADP + Phosphate + Ca2+
   Ca2+-transporting ATPase (EC 7.2.2.10): Amatitlania nigrofasciata; Homo sapiens ATP2C2 (O75185), ATP2C1 (P98194); Melanogrammus aeglefinus; Oncorhynchus mykiss; Oryctolagus cuniculus ATP2A1 (P04191); Salmo salar